Familial Behcet-like autoinflammatory syndrome
KEGG disease H02592
Category: Immune system disease

Familial Behcet-like autoinflammatory syndrome (AIFBL) is an autosomal dominant monogenic autoinflammatory disease characterized by early-onset systemic inflammation, arthralgia/arthritis, oral/genital ulcers, and ocular inflammation.

## Genes
  (AIFBL1) TNFAIP3 (TNF alpha induced protein 3)
  (AIFBL2) ELF4 (E74 like ETS transcription factor 4)
  (AIFBL3) RELA (RELA proto-oncogene, NF-kB subunit)

## Networks
  TNF signaling (nt06516)

## Parent group
  Inherited autoinflammatory disease

## Subgroups
  Chronic mucocutaneous ulceration (CMCU/AIFBL3)

## Classification
  Human diseases in ICD-11 classification > 04 Diseases of the immune system > Autoinflammatory disorders > 4A60  Monogenic autoinflammatory syndromes
  Pathway-based classification of diseases > Signal transduction > nt06516  TNF signaling

## Cross-references
  ICD-11: 4A60
  MeSH: D056660
  OMIM: 616744 301074

## References
  Rood JE and Behrens EM. Inherited Autoinflammatory Syndromes. Annu Rev Pathol 17:227-249 (2022) doi:10.1146/annurev-pathmechdis-030121-041528
  Zhou Q et al. Loss-of-function mutations in TNFAIP3 leading to A20 haploinsufficiency cause an early-onset autoinflammatory disease. Nat Genet 48:67-73 (2016) PMID:26642243 [AIFBL1]
  Sun G et al. Loss of Function Mutation in ELF4 Causes Autoinflammatory and Immunodeficiency Disease in Human. J Clin Immunol 42:798-810 (2022) PMID:35266071 [AIFBL2]
